L-arabinose degradation via L-ribulose in Staphylococcus aureus (strain MSSA476)

Class: Carbohydrate degradation

Sub-pathway: D-xylulose 5-phosphate from L-arabinose (bacterial route)
Step 2 of 3: Ribulokinase, gene araB (SAS0510), UniProt Q6GBT5, EC 2.7.1.16
  D-ribulose + ATP = D-ribulose 5-phosphate + ADP + H(+) [RHEA:17601]
  L-ribulose + ATP = L-ribulose 5-phosphate + ADP + H(+) [RHEA:22072]
  Evidence for the pathway: by sequence model
